Ortholog: taste receptor type 1 member 3
KEGG ortholog K04626
Symbol: TAS1R3

[Pathways]
  Taste transduction (map04742)
  Carbohydrate digestion and absorption (map04973)

[Functional classification]
  KEGG Orthology (KO) > Brite Hierarchies > Protein families: signaling and cellular processes > G protein-coupled receptors
  G protein-coupled receptors > Others > Chemoreception > Taste

[Genes in model organisms]
  Homo sapiens (human): TAS1R3
  Mus musculus (house mouse): Tas1r3
  Rattus norvegicus (rat): Tas1r3
  Danio rerio (zebrafish): tas1r3

[Cross-references]
  GO: 0008527

[References]
  Li X et al. Human receptors for sweet and umami taste. Proc Natl Acad Sci U S A 99:4692-6 (2002) doi:10.1073/pnas.072090199
